Pathway figure: Biosynthetic pathway of the MAs of  phytosiderophores
Paper: Cloning of Nicotianamine Synthase Genes, Novel Genes Involved in  the Biosynthesis of Phytosiderophores. Kyoko Higuchi, et al. Plant Physiol. 1999 Feb;119(2):471-480. PMC32123, F1

Caption: Biosynthetic pathway of the MAs of phytosiderophores.
